KRT18P49 (Homo sapiens): relations recorded in Comparative Toxicogenomics Database

KRT18P49 is affected by sulforaphane [PMID 26833863].